# Etrumadenant (USAN/INN)
KEGG drug D12369

[Properties]
* Formula: C23H22N8O
* Exact mass: 426.1917
* Mol weight: 426.47

[Efficacy]
* Antineoplastic, Adenosine A2 receptor antagonist

[Targets]
* ADORA2

[Pathways of the targets]
* Rap1 signaling pathway (hsa04015)
* Neuroactive ligand-receptor interaction (hsa04080)
* Vascular smooth muscle contraction (hsa04270)

[Classification]
* Target-based classification of drugs > G Protein-coupled receptors > Rhodopsin family > Adenosine > ADORA2

[Cross-references]
* CAS: 2239273-34-6
* PubChem: 497620782
* PDB-CCD: U30[PDBj]
